(GlcNAc)1 (Man)7
KEGG glycan G01099

Properties
* Mass: 1356.2
* Composition: (GlcNAc)1 (Man)7

Cross-references
* CCSD
* :
* 4889
* 12474
* 16209
* 16529
* 24134
* 24900
* 29127
* 39406
* GlyTouCan:
* G62979KP
* JCGGDB:
* JCGG-STR008514
